serine biosynthesis

Organism: Homo sapiens
Source: HumanCyc (Pathway Commons 12) SERSYN-PWY

About This Pathway Serine biosynthesis is a major metabolic pathway. Its end product, ser, is not only used in protein synthesis, but also as a precursor for the biosynthesis of glycine, cysteine, tryptophan, and phospholipids. In addition, it directly or indirectly serves as a source of one-carbon units for the biosynthesis of various compounds. Regulation of the pathway is mainly accomplished by feedback inhibition of the enzyme that catalyzes the first committed step, hs01776-monomer. The second enzyme in the pathway, hs05946-monomer, requires pyridoxal-P (PLP) as a cofactor and is also required for the biosynthesis of PLP itself. Thus the supply of PLP must be adequate. The final enzyme of the pathway, hs07370-monomer catalyzes the magnesium dependent hydrolysis of phospho-serine to produce serine.

Steps in order:

Reaction 1: 3-phospho-D-glycerate + NAD+ → 3-phospho-hydroxypyruvate + NADH + H+
Equation: 3-phospho-D-glycerate + NAD+ -> NADH + H+ + 3-phospho-hydroxypyruvate
Compartment: cytosol
Catalysed by: phosphoglycerate dehydrogenase like 1 (HS11958-MONOMER) | 3-PGDH (PHGDH) (EC 1.1.1.95)
Next: step 2

Reaction 2: 3-phospho-hydroxypyruvate + L-glutamate → 3-phospho-L-serine + 2-oxoglutarate
Equation: glt + 3-phospho-hydroxypyruvate -> 3-phospho-L-serine + 2-oxoglutarate
Compartment: cytosol
Catalysed by: PSAT (PSAT1) (EC 2.6.1.52)
Next: step 3

Reaction 3: 3-phospho-L-serine + H2O → L-serine + phosphate
Equation: 3-phospho-L-serine + H2O -> ser + phosphate
Compartment: cytosol
Catalysed by: L-3-phosphoserine phosphatase homolog | PSP (PSPH) (EC 3.1.3.3)

Members (5): HS11958-MONOMER, L-3-phosphoserine phosphatase homolog, PHGDH, PSAT1, PSPH